Pathway: glutathione biosynthesis
Organism: Azotobacter vinelandii (strain DJ / ATCC BAA-1303)

Class: Sulfur metabolism

Sub-pathway: glutathione from L-cysteine and L-glutamate
Step 1 of 2: Glutamate--cysteine ligase, gene gshA (Avin_05020), UniProt C1DJH1, EC 6.3.2.2
  L-cysteine + L-glutamate + ATP = gamma-L-glutamyl-L-cysteine + ADP + phosphate + H(+) [RHEA:13285]
  Evidence for the pathway: by sequence model
